L-valine biosynthesis

Organisms with evidence: Escherichia coli K-12 substr. MG1655, Methanococci, Methanococcus, Methanococcus aeolicus, Methanococcus maripaludis, Methanococcus voltae, Ralstonia eutropha H16
Source: MetaCyc

Identifier: VALSYN-PWY
Pathway class: L-valine Biosynthesis
Part of: superpathway of branched chain amino acid biosynthesis
Linked pathways: 3-methyl-2-oxobutanoate -> phosphopantothenate biosynthesis I -> L-alanine biosynthesis I -> L-leucine biosynthesis
Expected taxonomic range: Archaea; Bacteria; Eukaryota
References: PMID 2653423, 8325851, 2675968, 378964, 16326011

Summary:
The pathway of valine biosynthesis is a four-step pathway that shares all of its steps with the parallel pathway of isoleucine biosynthesis. These entwined pathways are part of the superpathway of leucine, valine, and isoleucine biosynthesis, that generates not only isoleucine and valine, but also leucine.

As a consequence of having several of its component enzymes involved in the synthesis of three different amino acids, the pathway of isoleucine biosynthesis is subject to regulation by all three amino acids. The first step in the pathway is primarily inhibited by valine, along with inhibition by isoleucine and leucine. The potential disruption this might cause to the parallel isoleucine biosynthesis pathway step using the same enzymes is resolved by upregulation of an earlier step that is unique to isoleucine biosynthesis, as explained in the isoleucine biosynthesis I (from threonine) summary. In this way, valine biosynthesis can be regulated independently of isoleucine biosynthesis, despite all four valine biosynthesis enzymes also participating in isoleucine biosynthesis.

Reactions in order:
1. H+ + 2 pyruvate => (S)-2-acetolactate + CO2 (EC 2.2.1.6; ACETOLACTSYN-RXN)
   enzyme: acetolactate synthase [Escherichia coli], encoded by ilvM (b3769); cofactors: FAD, thiamine diphosphate; inhibited by sulfometuron methyl, glyoxylate; located in cytosol
   enzyme: (S)-2-acetolactate synthase [Ralstonia eutropha], encoded by ilvH (Q0KCU3) + ilvB (Q0KCU4); cofactors: FAD, thiamine diphosphate; inhibited by L-leucine, L-isoleucine, 3-methyl-2-oxobutanoate, (2R)-2,3-dihydroxy-3-methylbutanoate, L-valine
   enzyme: pyruvate:pyruvate acetaldehydetransferase (decarboxylating) [Methanococcus aeolicus], encoded by ilvB (O08353) + ilvN (O08354); cofactors: a flavin, thiamine diphosphate, Mg2+; inhibited by L-isoleucine (competitive), L-valine (competitive)
   enzyme: α-acetolactate synthase [Lactococcus lactis], encoded by als (Q7DAV2)
   enzyme: acetolactate synthase [Escherichia coli], encoded by ilvB (b3671) + ilvN (b3670); cofactors: FAD, thiamine diphosphate, Mg2+; inhibited by L-leucine, 2-oxobutanoate, L-valine; located in cytosol
   enzyme: acetolactate synthase [Escherichia coli], encoded by ilvI (b0077) + ilvH (b0078); cofactors: thiamine diphosphate, FAD, Mg2+; inhibited by L-isoleucine, L-valine, sulfometuron methyl, L-leucine; located in cytosol
   enzyme: acetolactate synthase [Klebsiella pneumoniae], encoded by budB (P27696); cofactors: thiamine diphosphate
   enzyme: acetolactate synthase [Escherichia coli], encoded by ilvG (b4488)
2. (S)-2-acetolactate + NADPH + H+ => (2R)-2,3-dihydroxy-3-methylbutanoate + NADP+ (EC 1.1.1.86; ACETOLACTREDUCTOISOM-RXN)
   enzyme: (R)-2,3-dihydroxy-3-methylbutanoate isomeroreductase [Ralstonia eutropha], encoded by ilvC (H16_A1037); cofactors: Mg2+; inhibited by L-isoleucine, L-valine, L-leucine
   enzyme: (2R)-2,3-dihydroxy-3-methylbutanoate:NADP+ oxidoreductase (isomerizing) [Escherichia coli], encoded by ilvC (b3774); cofactors: Mg2+; inhibited by 2-methylphosphinoyl-2-hydroxyacetate (competitive), N-hydroxy-N-isopropyloxamate (irreversible), 2,3-dihydroxy-3-methylbutanoate (noncompetitive), NADP+ (competitive); located in cytosol
3. (2R)-2,3-dihydroxy-3-methylbutanoate => 3-methyl-2-oxobutanoate + H2O (EC 4.2.1.9; DIHYDROXYISOVALDEHYDRAT-RXN)
   enzyme: (R)-2,3-dihydroxy-3-methylbutanoate dehydratase [Ralstonia eutropha], encoded by ilvD (Q0K7F8); inhibited by L-leucine, L-valine
   enzyme: 2,3-dihydroxy-isovalerate dehydratase [Escherichia coli], encoded by ilvD (b3771); cofactors: a [4Fe-4S] iron-sulfur cluster; inhibited by p-chloromercuribenzoate, sodium fluoride; located in cytosol
   enzyme: 2,3-dihydroxy-isovalerate dehydratase, gene not recorded (protein dihydroxy acid dehydratase subunit); cofactors: an iron-sulfur cluster, Fe2+, Co2+, Ni2+; inhibited by oxygen, hydrogen cyanide, Cu2+
   enzyme: 2,3-dihydroxy-isovalerate dehydratase [Methanococcus aeolicus], encoded by ilvD
4. L-glutamate + 3-methyl-2-oxobutanoate <=> L-valine + 2-oxoglutarate (EC 2.6.1.42; BRANCHED-CHAINAMINOTRANSFERVAL-RXN)
   enzyme: L-valine:2-oxoglutarate aminotransferase [Pseudomonas aeruginosa], encoded by ilvE (PA5013); cofactors: pyridoxal 5'-phosphate
   enzyme: branched chain amino acid transaminase, gene not recorded; inhibited by 3-methyl-2-oxobutanoate, (S)-3-methyl-2-oxopentanoate, 4-methyl-2-oxopentanoate
   enzyme: valine transaminase [Escherichia coli], encoded by ilvE (b3770); cofactors: pyridoxal 5'-phosphate; located in cytosol
   enzyme: L-valine:2-oxoglutarate aminotransferase [Methanococcus aeolicus], encoded by ilvE (A6UWA0)
   enzyme: L-valine:2-oxoglutarate aminotransferase [Saccharomyces cerevisiae], encoded by BAT1 (YHR208W)

Genes (12): ilvM, ilvH, ilvB, ilvN, als, ilvI, budB, ilvG, ilvC, ilvD, ilvE, BAT1
